RPS25P8 (Homo sapiens): relations recorded in Comparative Toxicogenomics Database

RPS25P8 is affected by chloropicrin [PMID 26352163].